Cell adhesion
Organism: Homo sapiens
Source: Cellinker, type

Members (968):
ACE2, ACKR1, ACKR3, ACP4, ACVR2A, ACVR2B, ACVRL1, ADAM10, ADAM12, ADAM15, ADAM17, ADAM2, ADAM20, ADAM21, ADAM23, ADAM28, ADAM9, ADGRA2, ADGRA3, ADGRE5, ADGRF5, ADGRL1, ADGRL2, ADORA1, ADORA2A, ADORA2B, ADRA1A, ADRA1B, ADRB2, AFDN, AGER, AGTR1, AGTR2, ALCAM, AMFR, AMIGO2, ANOS1, ANTXR1, ANXA1, ANXA2, APC, APCDD1, APLNR, APLP1, APLP2, APOA1, APP, AQP1, AR, ARMH4
ARRB2, ATP1B1, ATP2A2, ATXN10, AVPR2, AXL, B9D1, BCAM, BICD1, BMPR1A, BMPR1B, BOC, BSG, BST2, BTK, BTLA, BTN2A1, BTN2A2, BTN3A1, BTN3A2, BTN3A3, BTNL8, BTNL9, C1QTNF1, C1QTNF5, CA12, CA2, CADM1, CADM2, CADM3, CADM4, CALM1, CALM2, CALM3, CARD11, CASP8, CASR, CAV1, CBL, CC2D2A, CCKBR, CCR1, CCR2, CCR4, CCR5, CCR7, CD14, CD151, CD160, CD177
CD19, CD1B, CD1D, CD2, CD200, CD200R1, CD209, CD22, CD226, CD24, CD244, CD27, CD274, CD276, CD28, CD300A, CD300C, CD300E, CD300LB, CD300LF, CD300LG, CD320, CD33, CD34, CD36, CD37, CD38, CD3D, CD4, CD44, CD46, CD47, CD48, CD5, CD52, CD53, CD55, CD58, CD6, CD63, CD69, CD7, CD70, CD72, CD74, CD79A, CD79B, CD80, CD81, CD82
CD86, CD8A, CD9, CD93, CD96, CD99, CDC37, CDCP1, CDH1, CDH13, CDH2, CDH5, CDH6, CDH9, CDHR2, CDON, CEACAM1, CEACAM20, CEACAM21, CEACAM3, CEACAM4, CEACAM5, CEACAM6, CEACAM7, CEACAM8, CEP290, CERS6, CFTR, CHAD, CHL1, CISH, CLDN1, CLDN11, CLDN12, CLDN14, CLDN16, CLDN19, CLDN2, CLDN3, CLDN4, CLDN5, CLDN6, CLDN7, CLDN8, CLDN9, CLEC12B, CLEC14A, CLEC2A, CLEC2B, CLEC2D
CLEC2L, CLEC4A, CLMP, CLU, CNGA2, CNGA4, CNGB1, CNTFR, CNTN1, CNTN2, CNTN3, CNTN5, CNTNAP1, CORIN, CPAMD8, CPNE3, CR1, CR2, CRKL, CRTAM, CSF1R, CSF2RB, CSF3R, CSPG4, CTLA4, CTNNB1, CTTN, CUBN, CXADR, CXCR1, CXCR2, CXCR4, DAG1, DCBLD2, DCC, DCHS1, DCLK3, DCN, DDR1, DDR2, DLK1, DLK2, DLL1, DLL3, DLL4, DNAJA3, DPP4, DRD2, DRD3, DSC1
DSC2, DSC3, DSCAM, DSCAML1, DSG1, DSG2, DSG4, DYM, DYSF, EDA, EDA2R, EDAR, EDNRA, EDNRB, EFNA1, EFNA2, EFNA3, EFNA4, EFNA5, EFNB1, EFNB2, EFNB3, EGFR, ELFN1, EMC1, ENG, ENTPD1, EPCAM, EPGN, EPHA1, EPHA10, EPHA2, EPHA3, EPHA4, EPHA5, EPHA6, EPHA7, EPHA8, EPHB1, EPHB2, EPHB3, EPHB4, EPHB6, EPN1, EPOR, ERBB2, ERBB3, ERBB4, ESAM, ESR1
EVC2, EZR, F11R, F2R, F2RL1, F3, FA2H, FADD, FAM187A, FAM187B, FAM200A, FAP, FAS, FASLG, FAT4, FCAMR, FCAR, FCER1A, FCGR1A, FCGR2A, FCGR2B, FCGR3B, FCGRT, FCRL1, FCRL4, FCRL6, FGFR1, FGFR2, FGFR3, FGFR4, FGFRL1, FLNA, FLRT1, FLRT2, FLRT3, FLT1, FLT4, FPR1, FPR2, FPR3, FYN, FZD6, FZD7, GABBR1, GABRB2, GAS1, GCGR, GDNF, GFAP, GFRA1
GFRA2, GFRA3, GFRA4, GGT1, GGT2P, GHR, GJA4, GLG1, GNA11, GNA13, GNA15, GNAI1, GNAI2, GNAI3, GNAS, GNB1, GNB3, GP1BA, GP1BB, GP5, GP6, GP9, GPC1, GPC4, GPC5, GPC6, GPHA2, GPI, GPIHBP1, GPR26, GPR37, GRB7, GRK2, GRK5, GRM1, GRM2, GRM4, GRM5, GRM7, GRM8, GUCY2D, HAS2, HAVCR1, HBEGF, HCST, HHIP, HHLA2, HIDE1, HJV, HLA-A
HLA-B, HLA-C, HLA-DRA, HLA-DRB1, HLA-E, HLA-F, HLA-G, HMMR, HNRNPK, HSP90AA1, HSP90AB1, HTR1A, HTR1B, HTR1D, HTR2A, HTR4, HTR6, HYCC2, ICAM1, ICAM2, ICAM3, ICAM4, ICAM5, ICOS, ICOSLG, IFITM1, IFNAR1, IFNAR2, IFNGR1, IFNGR2, IGDCC3, IGDCC4, IGF1R, IGF2R, IGFLR1, IGKV1-16, IGSF11, IGSF21, IGSF3, IGSF5, IGSF8, IGSF9B, IL10RA, IL10RB, IL12RB1, IL17RA, IL17RC, IL18R1, IL1R1, IL1R2
IL1RAP, IL1RAPL1, IL1RAPL2, IL1RL1, IL20RA, IL23R, IL2RA, IL2RB, IL2RG, IL4R, IL6R, IL6ST, IL7R, IL9R, ILDR1, ILDR2, INSR, IRS4, ISLR2, ITGA1, ITGA2, ITGA2B, ITGA3, ITGA4, ITGA5, ITGA6, ITGA7, ITGA9, ITGAD, ITGAL, ITGAM, ITGAV, ITGAX, ITGB1, ITGB2, ITGB3, ITGB3BP, ITGB4, ITGB5, ITGB7, ITLN1, ITM2B, IYD, IZUMO1, JAG1, JAG2, JAK1, JAK2, JAM2, JAM3
JAML, KCNA1, KCNA2, KCNAB1, KDR, KIAA0319L, KIR2DL1, KIR2DL2, KIR2DL3, KIR2DL4, KIR2DL5A, KIR2DS1, KIR2DS2, KIR2DS3, KIR2DS4, KIR2DS5, KIR3DL1, KIR3DL2, KIR3DL3, KIR3DS1, KIRREL1, KIRREL3, KIT, KL, KLRB1, KLRC1, KLRD1, KLRF1, KLRF2, KLRG1, KLRK1, KREMEN1, KREMEN2, L1CAM, LAIR1, LAYN, LCK, LCTL, LDLR, LEPR, LGALS3BP, LHCGR, LIFR, LILRA1, LILRA2, LILRA3, LILRA4, LILRA5, LILRA6, LILRB1
LILRB2, LILRB3, LILRB4, LILRB5, LIN7B, LINGO1, LIPH, LNX1, LPAR1, LPAR2, LPAR3, LPAR4, LPL, LRFN1, LRFN2, LRFN3, LRFN4, LRFN5, LRIG1, LRIT1, LRIT2, LRP1, LRP12, LRP2, LRP3, LRP4, LRP6, LRP8, LRPAP1, LRRC4, LRRC4B, LRRC4C, LRRC52, LRRN1, LRRN2, LRRN3, LRRTM2, LRRTM3, LRRTM4, LRTM2, LSAMP, LSR, LTB, LTBR, LVRN, LY6G6F, LY9, LYN, LYPD6, MADCAM1
MAG, MAGI1, MBP, MCAM, MDGA1, MERTK, MET, MFAP3L, MFRP, MGLL, MICA, MICB, MILR1, MKS1, MMP14, MMP15, MMP16, MOG, MPDZ, MPIG6B, MPL, MPZ, MPZL1, MPZL2, MPZL3, MRC1, MS4A1, MSN, MST1R, MTNR1A, MTNR1B, MUC1, MUC15, MUC20, MUSK, MXRA8, MYO1D, NAALAD2, NAALADL1, NCAM1, NCAM2, NCOR1, NCR1, NCR2, NCR3, NCR3LG1, NCSTN, NECTIN1, NECTIN2, NECTIN3
NECTIN4, NEGR1, NEO1, NETO2, NFASC, NGFR, NLGN1, NLGN2, NLGN3, NLGN4X, NOTCH1, NOTCH2, NOTCH3, NOTCH4, NPR2, NPTN, NRCAM, NRP1, NRP2, NRXN1, NRXN2, NRXN3, NT5E, NTM, NTNG1, NTNG2, NTRK1, NTRK3, OCLN, OMG, OPCML, OPRD1, OPRL1, OPRM1, OSCAR, OSMR, P2RY12, PA2G4, PARD3, PARD6A, PATJ, PCDHAC1, PCDHB3, PCDHB7, PCDHGA7, PCDHGB4, PCDHGB6, PCSK4, PDCD1, PDCD1LG2
PDGFRA, PDGFRB, PEAR1, PECAM1, PEPD, PGF, PIGR, PIK3CA, PIK3R1, PILRA, PILRB, PLAUR, PLB1, PLGRKT, PLVAP, PLXDC1, PLXNA1, PLXNA2, PLXNA3, PLXNA4, PLXNB1, PLXNB2, PLXNB3, PLXNC1, PLXND1, PODXL, PODXL2, PON2, PPP2R2B, PRKCZ, PRLR, PRND, PRNP, PROCR, PRRG4, PRSS55, PRTG, PTAFR, PTCH1, PTCH2, PTGDR, PTGFRN, PTGIR, PTK2, PTK7, PTPN13, PTPRC, PTPRD, PTPRF, PTPRG
PTPRK, PTPRM, PTPRO, PTPRS, PTPRT, PTPRU, PTPRZ1, PVR, RAET1E, RAET1G, RAET1L, RAMP1, RAMP2, RAMP3, RECK, RET, RGMB, RGS19, RHAG, RHBDL2, ROBO1, ROBO3, ROBO4, ROR2, RPH3A, RPSA, RTN4, RTN4R, RTN4RL1, S1PR1, S1PR3, SARAF, SCN1B, SCN2B, SCTR, SDC1, SDC2, SDC4, SDK2, SELE, SELL, SELP, SELPLG, SEMA4A, SEMA4B, SEMA4C, SEMA4D, SEMA4F, SEMA4G, SEMA5A
SEMA5B, SEMA6A, SEMA6B, SEMA6C, SEMA6D, SEMA7A, SFRP1, SFTPA1, SFTPA2, SGCG, SH2B3, SHANK2, SHH, SHISA4, SIGLEC1, SIGLEC10, SIGLEC12, SIGLEC14, SIGLEC15, SIGLEC5, SIGLEC6, SIGLEC7, SIGLEC8, SIGLEC9, SIRPA, SIRPB1, SIRPG, SLAMF1, SLAMF6, SLAMF7, SLAMF9, SLC3A2, SLC52A2, SLITRK2, SLITRK3, SLITRK4, SLITRK6, SMAP1, SMO, SORL1, SORT1, SPACA6, SPN, SRC, SRGN, ST14, ST6GAL1, STAB1, STUB1, SV2B
SYK, SYT1, SYTL3, TARM1, TBXA2R, TCTN1, TCTN2, TCTN3, TECTB, TEK, TEX101, TF, TFR2, TFRC, TGFBR1, TGFBR2, TGOLN2, THSD7A, THY1, TIE1, TIGIT, TIMD4, TJP1, TJP2, TJP3, TLR2, TLR4, TLR6, TMEM123, TMEM132A, TMEM161A, TMEM167A, TMEM216, TMEM259, TMEM53, TMEM59L, TMEM67, TMEM81, TMEM95, TMIGD2, TMIGD3, TNFRSF10A, TNFRSF10B, TNFRSF10C, TNFRSF11A, TNFRSF11B, TNFRSF12A, TNFRSF13B, TNFRSF13C, TNFRSF14
TNFRSF17, TNFRSF18, TNFRSF1A, TNFRSF1B, TNFRSF21, TNFRSF25, TNFRSF4, TNFRSF6B, TNFRSF8, TNFSF11, TNFSF12, TNFSF13, TNFSF13B, TNFSF14, TNFSF15, TNFSF18, TNFSF4, TNFSF8, TPO, TPSG1, TRAF2, TREM1, TREM2, TREML1, TREML2, TRHDE, TRIP6, TRPV5, TSHR, TSPAN1, TSPAN10, TSPAN13, TSPAN14, TSPAN15, TSPAN17, TSPAN3, TSPAN33, TSPAN5, TTYH1, TYRO3, TYROBP, ULBP1, ULBP2, ULBP3, UNC5A, UNC5B, UNC5C, UNC5D, VAPA, VASP
VCAM1, VIPR1, VLDLR, VSIG10, VSIG10L, VSIG4, VSIG8, VSIR, VSTM2B, VSTM2L, VSTM4, VTCN1, WBP1, WLS, YIF1A, YIF1B, YWHAQ, ZYX